NMA111 (SGD:S000005067)
GO-CAM causal activity model. Organism: Saccharomyces cerevisiae S288C.

Annotated activities:
- NMA111 acts in protein catabolic process [PMID 18946088]
- NMA111 acts in stress-induced homeostatically regulated protein degradation pathway [PMID 29861160]
- NMA111 acts in cellular response to heat [PMID 18946088]
- NMA111 acts in lipid metabolic process [PMID 16470384]
- NMA111 acts in apoptotic process [PMID 14657274]
- NMA111 has serine-type endopeptidase activity; input ROQ1; part of cellular response to stress [PMID 29861160]
- NMA111 has serine-type peptidase activity [PMID 18946088]
Other statements:
- NMA111 (located in nucleus) [PMID 14562095]